Relations of Homo sapiens PDGFC in Comparative Toxicogenomics Database, through Pathway Commons
Pathway Commons computed the links between genes from records about chemicals. Many just mean that two genes share a chemical or a treatment in the cited papers.

PDGFC has its expression controlled by NOG [PMID 27188386]; TGFB1 [PMID 30165855].
PDGFC is affected by (-)-epigallocatechin 3-gallate [PMID 22079256]; 17beta-estradiol [PMID 30165855]; 4,4'-sulfonyldiphenol [PMID 30616060]; Arsenic [PMID 24675094]; CGP 52608 [PMID 28238834]; Copper [PMID 20971185, 30911355]; S-(1,2-dichlorovinyl)-L-cysteine [PMID 33725128]; aflatoxin B1 [PMID 27153756]; all-trans-retinoic acid [PMID 17066417, 21934132]; aripiprazole [PMID 31476115]; aristolochic acid A [PMID 33212167]; arsenite(3-) [PMID 23974009]; benzo[a]pyrene [PMID 20106945, 21632981, 22316170, 26238291, 27901495]; benzo[a]pyrene diol epoxide I [PMID 19150397]; bisphenol A [PMID 25181051, 29275510, 30816183, 31601247, 32528016]; cadmium atom [PMID 35301059]; cannabidiol [PMID 27918106]; carbamazepine [PMID 25979313]; chelator [PMID 30911355]; chromium(6+) [PMID 30690063]; cisplatin [PMID 27392435]; cobalt dichloride [PMID 19320972, 24386269]; cyclosporin A [PMID 27989131]; dorsomorphin [PMID 27188386]; doxorubicin [PMID 29803840].
PDGFC is affected by fulvestrant [PMID 31601247]; mercury dibromide [PMID 26272509, 27188386]; methyl methanesulfonate [PMID 23649840]; ozone [PMID 31476115]; panobinostat [PMID 26272509, 27188386]; phenylmercury acetate [PMID 26272509, 27188386]; potassium chromate [PMID 22079256, 22714537]; quercetin [PMID 21632981]; silicon dioxide [PMID 25895662]; silver molecular entity [PMID 29703973]; sulforaphane [PMID 31838189]; trichostatin A [PMID 24935251, 26272509, 27188386]; triclosan [PMID 30510588]; valproic acid [PMID 19101580, 23179753, 24383497, 24935251, 25979313, 26272509 and 3 more]; vorinostat [PMID 26272509]; zoledronic acid [PMID 24714768].
PDGFC is in a complex with RORA.